Organism: Saccharolobus islandicus (strain Y.G.57.14 / Yellowstone #1) (Sulfolobus islandicus)

Sub-pathway: sn-glycerol 3-phosphate from glycerol
Step 1 of 1: Glycerol kinase, gene glpK (YG5714_0488), UniProt C3NAM2, EC 2.7.1.30
  glycerol + ATP = sn-glycerol 3-phosphate + ADP + H(+) [RHEA:21644]
  Function: Key enzyme in the regulation of glycerol uptake and metabolism. Catalyzes the phosphorylation of glycerol to yield sn-glycerol 3-phosphate.
  Evidence for the pathway: by sequence model

Pathway: glycerol degradation via glycerol kinase pathway (polyol metabolism) in Saccharolobus islandicus (strain Y.G.57.14 / Yellowstone #1) (Sulfolobus islandicus).
